Organism: Homo sapiens
Source: CollecTRI2
Regulator class: candidate transcription cofactor
Content: signed links from curated resources and from text mining of abstracts (ExTRI2); counts in brackets are statements of an increase or a decrease

Activated targets (13):
- MYC (MYC proto-oncogene, bHLH transcription factor): ExTRI2; PMID 36608638
- CXCL8 (C-X-C motif chemokine ligand 8): ExTRI2; PMID 28677729
- IL1A (interleukin 1 alpha): ExTRI2; PMID 28677729
- POU5F1 (POU class 5 homeobox 1): ExTRI2; PMID 36608638
- DNAJC10 (DnaJ heat shock protein family (Hsp40) member C10): ExTRI2; PMID 35176420
- NANOG (Nanog homeobox): ExTRI2; PMID 36608638
- MMP7 (matrix metallopeptidase 7): ExTRI2; PMID 36608638
- FOXM1 (forkhead box M1): ExTRI2 (4 up, 0 down); PMID 36608638, 30588102
- RPS28 (ribosomal protein S28): ExTRI2; PMID 33602882
- MRPS28 (mitochondrial ribosomal protein S28): ExTRI2; PMID 33602882
- RAC1 (Rac family small GTPase 1): ExTRI2; PMID 28677729
- CTNNB1 (catenin beta 1): ExTRI2; PMID 36608638
- VEGFA (vascular endothelial growth factor A): ExTRI2; PMID 31705927

Repressed targets (3):
- HMGB2 (high mobility group box 2): ExTRI2 (0 up, 2 down); PMID 34872447, 29888106
- BRCA1 (BRCA1 DNA repair associated): ExTRI2; PMID 35122991
- DCTN6 (dynactin subunit 6): ExTRI2; PMID 35122991

Targets with no sign in the literature, given a positive sign by the database's default rules (2):
- CCND1 (cyclin D1): ExTRI2; PMID 31966511
- E2F1 (E2F transcription factor 1): ExTRI2; PMID 35844791

Regulator: CENPU (centromere protein U)
